adenosylcobalamin biosynthesis from adenosylcobinamide-GDP I (MetaCyc pathway)

3 reactions in ModelSEED biochemistry, ordered through shared intermediates.

1. Nicotinate ribonucleotide + Dimethylbenzimidazole <=> H+ + Niacin + alpha-Ribazole 5'-phosphate
  Nicotinate-nucleotide:dimethylbenzimidazole phospho-D-ribosyltransferase, rxn02897; EC 2.4.2.21
2. alpha-Ribazole 5'-phosphate + Adenosylcobinamide-GDP <=> 2 H+ + GMP + adenosylcobalamin 5'-phosphate
  CobS, rxn19319; EC 2.7.8.26
3. H2O + adenosylcobalamin 5'-phosphate <=> Phosphate + Calomide
  adenosylcobalamin/alpha-ribazole phosphatase, rxn25133; EC 3.1.3.73

Classes: Adenosylcobalamin Salvage from Cobinamide; Cobinamide Salvage; Adenosylcobalamin de novo Biosynthesis; Adenosylcobamide Biosynthesis; Cobamide de novo Biosynthesis; Cobamide Biosynthesis; Vitamin Biosynthesis; Cofactor, Prosthetic Group, Electron Carrier, and Vitamin Biosynthesis

Contained in: superpathway of adenosylcobalamin salvage from cobinamide I; superpathway of adenosylcobalamin salvage from cobinamide II; adenosylcobalamin biosynthesis II (aerobic); adenosylcobalamin biosynthesis I (anaerobic)